Pathway: lipoprotein biosynthesis (diacylglyceryl transfer)
Organism: Cereibacter sphaeroides (Rhodobacter sphaeroides)

Class: Protein modification

Member: Phosphatidylglycerol--prolipoprotein diacylglyceryl transferase, gene lgt, UniProt O33551, EC 2.5.1.145
  L-cysteinyl-[prolipoprotein] + a 1,2-diacyl-sn-glycero-3-phospho-(1'-sn-glycerol) = an S-1,2-diacyl-sn-glyceryl-L-cysteinyl-[prolipoprotein] + sn-glycerol 1-phosphate + H(+) [RHEA:56712]
  Location: Cell inner membrane; Multi-pass membrane protein
  Function: Catalyzes the transfer of the diacylglyceryl group from phosphatidylglycerol to the sulfhydryl group of the N-terminal cysteine of a prolipoprotein, the first step in the formation of mature lipoproteins.
